An enzyme

Reaction:
a 2-halobenzoate + NADH + H+ + O2 = catechol + a halide anion + NAD+ + CO2

Reactions in KEGG:
2-Chlorobenzoate + Oxygen + NADH <=> Cl- + Catechol + NAD+ + CO2 (R01033)

Substrates:
2-halobenzoate; NADH; H+; O2

Products:
catechol; halide anion; NAD+; CO2

Pathways:
Fluorobenzoate degradation (map00364)
Microbial metabolism in diverse environments (map01120)

Name of this enzyme: 2-halobenzoate 1,2-dioxygenase
EC 1.14.12.13
Class: Oxidoreductases > Acting on paired donors, with incorporation or reduction of molecular oxygen > With NADH or NADPH as one donor, and incorporation of two atoms of oxygen into the other donor
Systematic name: 2-halobenzoate,NADH:oxygen oxidoreductase (1,2-hydroxylating, dehalogenating, decarboxylating)
Also called: 2-chlorobenzoate 1,2-dioxygenase

Comment:
A multicomponent enzyme system composed of a dioxygenase component and an electron transfer component. The latter contains FAD. The enzyme, characterized from the bacterium Burkholderia cepacia 2CBS, has a broad substrate specificity. Substrates include 2-fluorobenzoate, 2-chlorobenzoate, 2-bromobenzoate, and 2-iodobenzoate, which are processed in this order of preference.

Orthologs:
2-halobenzoate 1,2-dioxygenase large subunit (cbdA, K08686)
2-halobenzoate 1,2-dioxygenase small subunit (cbdB, K20808)

History:
EC 1.14.12.13 created 1992, modified 2012

References:
Fetzner S et al. Degradation of 2-chlorobenzoate by Pseudomonas cepacia 2CBS. Biol Chem Hoppe Seyler 370:1173-82 (1989) PMID:2610934
Fetzner S et al. Purification and some properties of 2-halobenzoate 1,2-dioxygenase, a two-component enzyme system from Pseudomonas cepacia 2CBS. J Bacteriol 174:279-90 (1992) PMID:1370284
Haak B et al. Cloning, nucleotide sequence, and expression of the plasmid-encoded genes for the two-component 2-halobenzoate 1,2-dioxygenase from Pseudomonas cepacia 2CBS. J Bacteriol 177:667-75 (1995) PMID:7530709
